Candidate Homo sapiens genes, from OCR of the figure and alias matching: IRS1, PTEN, AKT1, AKT2, UNK

Caption: Insulin resistance in LMC metabolism, inflammation, and contractility. In the normal physiologic condition, insulin stimulates glucose uptake via GLUT4 translocation downstream of activated PI3K/Akt signaling. The cellular energy required for LMC contractility is produced via glycolysis and mitochondria that maintain proper lymphatic vessel contraction with lymphatic vascular tone. However, insulin resistance inhibits the PI3K/Akt pathway and impairs GLUT4 translocation to the cellular membrane. Therefore, less glucose is transported into the LMCs. Insulin resistance further impairs glycolysis and mitochondrial function, thus reducing bioenergy (i.e., ATP). Impaired LMC metabolism and increased MLC20 phosphorylation by insulin resistance decreases lymphatic contraction. On the other hand, insulin resistance selectively activates the ERK/p38MAPK/JNK pathway, consequently activating proinflammatory signaling.
Paper: Hyperglycemia- and hyperinsulinemia-induced insulin resistance causes alterations in cellular bioenergetics and activation of inflammatory signaling in lymphatic muscle. Yang Lee, et al. FASEB J. 2017 Jul;31(7):2744-2759. PMC5471512, F8
Pathway figure: Insulin resistance in LMC metabolism, inflammation, and contractility
